A KEGG ortholog group

## Reactions catalysed
Methanophenazine + Hydrogen <=> Dihydromethanophenazine (R09095)

## Functional classification
KEGG Orthology (KO) > Not Included in Pathway or Brite > Unclassified: metabolism > Enzymes with EC numbers
Enzymes > 1. Oxidoreductases > 1.12  Acting on hydrogen as donor > 1.12.98  With other, known, physiological acceptors > 1.12.98.3  Methanosarcina-phenazine hydrogenase

This ortholog is methanophenazine hydrogenase.
KEGG ortholog K14070
Symbol: vhoG, vhtG
EC: 1.12.98.3

## Cross-references
COG: COG1740
GO: 0051911
TC: 3.D.7.1

## References
Deppenmeier U. Different structure and expression of the operons encoding the membrane-bound hydrogenases from Methanosarcina mazei Go1. Arch Microbiol 164:370-6 (1995) PMID:8572889
Thauer RK et al. Methanogenic archaea: ecologically relevant differences in energy conservation. Nat Rev Microbiol 6:579-91 (2008) doi:10.1038/nrmicro1931
Deppenmeier U et al. Analysis of the vhoGAC and vhtGAC operons from Methanosarcina mazei strain Go1, both encoding a membrane-bound hydrogenase and a cytochrome b. Eur J Biochem 227:261-9 (1995) PMID:7851393
